Biosynthetic pathway of essential oil biosynthesis in C
De Novo Sequencing and Analysis of Lemongrass Transcriptome Provide First Insights into the Essential Oil Biosynthesis of Aromatic Grasses. Seema Meena, et al. Front Plant Sci. 2016;7:1129. PMC4963619, FIGURE 2

Biosynthetic pathway of essential oil biosynthesis in C. flexuosus. Broken arrows indicate multiple steps. Green arrows indicate alternate route of biosynthesis or already characterized steps in other plants. Double headed arrow indicates bidirectional reaction. Sequences analyzed in this study is shown in red color. AAT, alcohol acetyltransferase; ADH, alcohol dehydrogenase; AKR, aldo-keto reductase; ALDH, aldehyde dehydrogenase; CCD, carotenoid cleavage dioxygenase, DMAPP, dimethylallyl diphosphate; FPPS, Farnesyl diphosphate synthase; GES, geraniol synthase; GPP, Geranyl diphosphate; GP, Geranyl monophosphate; GPPS, GPP synthase; GGPP, Geranylgeranyl diphosphate; GGPPS, GGPP synthase; IPP, isopentenyl diphosphate; NUDX, nudix hydroxylase; PPase, pyrophosphatase.
